EC 1.14.99.15: 4-methoxybenzoate monooxygenase (O-demethylating) (BRENDA) (part 2 of 2)

Bell, S.; Yang, W.; Tan, A.; Zhou, R.; Johnson, E.; Zhang, A.; Zhou, W.; Rao, Z.; Wong, L. The crystal structures of 4-methoxybenzoate bound CYP199A2 and CYP199A4: Structural changes on substrate binding and the identification of an anion binding site (2012), Dalton Trans., 41, 8703-8714.
Organisms: Rhodopseudomonas palustris, Rhodopseudomonas palustris CGA009, Rhodopseudomonas palustris HaA2
Protein: RPB_3613 (Q2IU02), cyp199a2 (Q6N8N2) [Rhodopseudomonas palustris]; cyp199a2 (Q6N8N2) [Rhodopseudomonas palustris CGA009]; RPB_3613 (Q2IU02) [Rhodopseudomonas palustris HaA2]
Natural substrates and products: 4-methoxybenzoate + AH2 + O2 -> 4-hydroxybenzoate + formaldehyde + A + H2O [Rhodopseudomonas palustris, Rhodopseudomonas palustris HaA2, Rhodopseudomonas palustris CGA009]
Substrates and products: 4-ethylbenzoate + AH2 + O2 -> ? (computational docking study) [Rhodopseudomonas palustris, Rhodopseudomonas palustris CGA009]; 4-methoxybenzoate + reduced palustrisredoxin + O2 -> 4-hydroxybenzoate + formaldehyde + oxidized palustrisredoxin + H2O [Rhodopseudomonas palustris, Rhodopseudomonas palustris CGA009]; CYP199A2 oxidizes para-substituted benzoic acids with almost total NADH-to-product conversion with the highest activity being observed in the oxidative demethylation of 4-methoxybenzoate. Exclusive attack by CYP199A2 and CYP199A4 at the methoxy methyl group, leading to demethylation to form 4-hydroxybenzoate as the only product [Rhodopseudomonas palustris, Rhodopseudomonas palustris CGA009]; exclusive attack by CYP199A2 and CYP199A4 at the methoxy methyl group, leading to demethylation to form 4-hydroxybenzoate as the only product [Rhodopseudomonas palustris, Rhodopseudomonas palustris HaA2]; veratrate + AH2 + O2 -> ? [Rhodopseudomonas palustris, Rhodopseudomonas palustris HaA2]
Cofactors: heme [Rhodopseudomonas palustris]; the CYP enzyme surface closest to the heme (proximal surface) is the probable ferredoxin binding site [Rhodopseudomonas palustris]; palustrisredoxin (i.e. Pux, RPA1872, with [2Fe-2S] cluster) [Rhodopseudomonas palustris]
Metals and ions: Fe2+ (heme enzyme) [Rhodopseudomonas palustris]
Inhibitors (-): Cl- (addition of chloride to the phosphate buffered samples weakens substrate binding, chloride binding site structure, overview; addition of chloride to the phosphate buffered samples weakens substrate binding, chloride binding site structure, overview) [Rhodopseudomonas palustris]
kcat: 37.9 s-1 for 4-Methoxybenzoate (pH 7.4, 30°C) [Rhodopseudomonas palustris]
Function: evolution (the enzyme belongs to the superfamily of heme-dependent cytochrome P450 monooxygenases) [Rhodopseudomonas palustris]; substrate-enzyme structure, the enzyme possesses a clearly defined substrate access channel that is formed between the BC loop and the G and G' helices, overview. The 4-methoxybenzoate-bound enzyme has a closed conformation, in contrast to the substrate-free form of CYP199A2 where an obvious substrate access channel is observed. The switch from an open to a closed conformation arises from pronounced residue side-chain movements and alterations of ion pair and hydrogen bonding interactions at the entrance of the access channel. A chloride ion bound just inside the protein surface caps the entrance to the active site and protects the substrate and the heme from the external solvent. The substrate is held in place via hydrophobic and hydrogen bond interactions. The methoxy group is located over the heme iron, accounting for the high activity and selectivity of the enzyme for oxidative demethylation of 4-methoxybenzoate [Rhodopseudomonas palustris]; the 4-methoxybenzoate-bound enzyme has a closed conformation. The substrate is held in place via hydrophobic and hydrogen bond interactions. The methoxy group is located over the heme iron, accounting for the high activity and selectivity of the enzyme for oxidative demethylation of 4-methoxybenzoate, involvement of hydrophobic (Phe185) and hydrophilic (Arg92, Ser95 and Arg243) amino acid residues in the binding of para-substituted benzoates [Rhodopseudomonas palustris]; physiological function (CYP199A2 is involved in the degradation of ligninolic compounds by the organism) [Rhodopseudomonas palustris]
Variants: F185I (site-directed mutagenesis, the mutation reduces the spin state shift from low- to high-spin on the addition of 4-methoxybenzoate by about 25% compared to the wild-type enzyme, the mutant shows reduced NADH consumption and product formation) [Rhodopseudomonas palustris]; F185V (site-directed mutagenesis, the mutation reduces the spin state shift from low- to high-spin on the addition of 4-methoxybenzoate by about 35% compared to the wild-type enzyme, the mutant shows reduced NADH consumption and product formation) [Rhodopseudomonas palustris]; R243T (site-directed mutagenesis, the mutation reduces the spin state shift from low- to high-spin on the addition of 4-methoxybenzoate by about 25% compared to the wild-type enzyme, the mutant shows reduced NADH consumption and product formation) [Rhodopseudomonas palustris]; R92E (site-directed mutagenesis, the spin state shift is similar to the wild-type enzyme, but the mutant shows 3fold higher KD for the substrate, NADH consumption is reduced 9fold compared to the wild-type enzyme) [Rhodopseudomonas palustris]; S95V (site-directed mutagenesis, the mutation abolishes the spin state shift from low- to high-spin on the addition of 4-methoxybenzoate and results in a 99% drop in the NADH consumption rate comared to the wild-type enzyme) [Rhodopseudomonas palustris]
pH optimum: 7.4 (assay at) [Rhodopseudomonas palustris]
Temperature optimum: 30 °C (assay at) [Rhodopseudomonas palustris]
Crystal structure: enzyme CYP199A2 bound to substrate 4-methoxybenzoate, X-ray diffraction structure determination and analysis at 1.8 A resolution [Rhodopseudomonas palustris]; enzyme CYP199A4 free and bound to substrate 4-methoxybenzoate, hanging drop vapour diffusion method, for the free enzyme: mixing of 0.001 ml of protein solution containing 50 mg/ml protein in 20 mM HEPES, pH 7.4, 150 mM KCl, 1 mM DTT, with 0.001 ml of reservoir solution containing 0.1 M Bis-Tris, pH 5.5, 1.45-1.5 M ammonium sulfate, and 0.1 M sodium chloride, and equilibration against 0.2 ml of reservoir solution, 20°C, 1 week, for the substrate-bound enzyme: mixing of 0.001 ml of protein solution containing 40 mg/ml protein in 20 mM HEPES, pH 7.4, 150 mM KCl, and 10 mM 2-mercaptoethanol and saturated with 4-methoxybenzoate, with 0.001 ml of reservoir solution containing 0.1 M Bis-Tris, pH 5.5, 1.45 M ammonium sulfate, and 0.1 M sodium chloride, and equilibration against 0.2 ml of reservoir solution, 20°C, 2 weeks, X-ray diffraction structure determination and analysis at 2.6 A and 2.0 A resolution, respectively [Rhodopseudomonas palustris]
Cloning: expression in Escherichia coli strain BL21(DE3) [Rhodopseudomonas palustris]; wild-type and mutant enzymes in Escherichia coli strain BL21(DE3) [Rhodopseudomonas palustris]
Purification: recombinant enzyme from Escherichia coli strain BL21(DE3) by two different steps of anion exchange chromatography, followed by gel filtration [Rhodopseudomonas palustris]; recombinant wild-type and mutant enzymes from Escherichia coli strain BL21(DE3) by two different steps of anion exchange chromatography, followed by gel filtration [Rhodopseudomonas palustris]
Names used: CYP199A2 [Rhodopseudomonas palustris]; CYP199A4 [Rhodopseudomonas palustris]; RPA1871 [Rhodopseudomonas palustris]

Coleman, T.; Chao, R.R.; De Voss, J.J.; Bell, S.G. The importance of the benzoic acid carboxylate moiety for substrate recognition by CYP199A4 from Rhodopseudomonas palustris HaA2 (2016), Biochim. Biophys. Acta, 1864, 667-675 .
Organisms: Rhodopseudomonas palustris, Rhodopseudomonas palustris HaA2
Protein: RPB_3613 (Q2IU02) [Rhodopseudomonas palustris, Rhodopseudomonas palustris HaA2]
Natural substrates and products: 4-methoxybenzoate + AH2 + O2 -> 4-hydroxybenzoate + formaldehyde + A + H2O [Rhodopseudomonas palustris, Rhodopseudomonas palustris HaA2]
Substrates and products: 4-methoxyacetophenone + AH2 + O2 -> 4-hydroxyacetophenone + formaldehyde + A + H2O (low activity) [Rhodopseudomonas palustris, Rhodopseudomonas palustris HaA2]; 4-methoxybenzaldehyde + AH2 + O2 -> 4-hydroxybenzaldehyde + formaldehyde + A + H2O (low activity) [Rhodopseudomonas palustris, Rhodopseudomonas palustris HaA2]; 4-methoxybenzamide + AH2 + O2 -> 4-hydroxybenzamide + formaldehyde + A + H2O (low activity) [Rhodopseudomonas palustris, Rhodopseudomonas palustris HaA2]; 4-methoxyphenylacetate + AH2 + O2 -> 4-hydroxyphenylacetate + formaldehyde + A + H2O (low activity) [Rhodopseudomonas palustris]; 4-methoxyphenylboronic acid + AH2 + O2 -> 4-hydroxyphenylboronic acid + formaldehyde + A + H2O (low activity) [Rhodopseudomonas palustris]; 4-methylbenzoate + AH2 + O2 -> ? (low activity) [Rhodopseudomonas palustris]; 4-methylphenylacetate + AH2 + O2 -> ? (low activity) [Rhodopseudomonas palustris]; no activity with 4-methoxybenzyl alcohol, 4-methylbenzenesulfonic acid, 4-methylbenzenesulfinic acid, 4-methoxynitrobenzene, 4-methoxyphenol, and 4-methoxybenzoic acid methyl ester [Rhodopseudomonas palustris, Rhodopseudomonas palustris HaA2]
Cloning: expressed in Escherichia coli BL21(DE3) cells [Rhodopseudomonas palustris]
Names used: CYP199A4 [Rhodopseudomonas palustris]